Organism: Listeriaceae
Source: RegPrecise 3
Regulator type: Transcription factor
Regulation mode: repressor
Genomes: Listeria monocytogenes EGD-e (6 genes); Listeria innocua Clip11262 (6 genes); Listeria welshimeri serovar 6b str. SLCC5334 (6 genes); Listeria seeligeri serovar 1/2b str. SLCC3954 (6 genes)
Most common sites: ATACTATATATAGTAT, ACACAATATATAGTTA, ACACTATAAGTAGTGG, CTACTAAATATAGAAA, AAACTTCATCTTGTGT, AAACTTTATCTTGTGT

Regulated gene orthologs, most conserved first:
- nrdA (Ribonucleotide reductase of class Ia (aerobic), alpha subunit (EC 1.17.4.1)): 4 of 4 genomes (lmo2155, lin2259, lwe2172, lse_2142)
- nrdB (Ribonucleotide reductase of class Ia (aerobic), beta subunit (EC 1.17.4.1)): 4 of 4 genomes (lmo2154, lin2258, lwe2171, lse_2141)
- lin2257 (flavodoxin): 4 of 4 genomes (lmo2153, lin2257, lwe2170, lse_2140)
- lin2256 (thioredoxin): 4 of 4 genomes (lmo2152, lin2256, lwe2169, lse_2139)
- nrdD (Ribonucleotide reductase of class III (anaerobic), large subunit (EC 1.17.4.2)): 4 of 4 genomes (lmo0279, lin0305, lwe0253, lse_0262)
- nrdG (Ribonucleotide reductase of class III (anaerobic), activating protein (EC 1.97.1.4)): 4 of 4 genomes (lmo0280, lin0306, lwe0254, lse_0263)

Regulog: NrdR - Listeriaceae
Biological process: Deoxyribonucleotide biosynthesis
Effector: Deoxyribonucleotides
Regulator family: NrdR
